RAB40B (Homo sapiens): relations recorded in Comparative Toxicogenomics Database
This database curates links between chemicals and genes. Its gene-to-gene pairs are inferred by rule, often only because both genes are linked to the same chemical, so the cited papers may not show a direct effect.

RAB40B has its expression controlled by INS [PMID 28628672]; NOG [PMID 27188386].
RAB40B is affected by 3-isobutyl-1-methyl-7H-xanthine [PMID 28628672]; Enterolactone [PMID 19167446]; N(alpha)-methyl-L-tryptophan [PMID 31054353]; aflatoxin B1 [PMID 30157460]; benzo[a]pyrene [PMID 26238291, 30157460]; benzo[e]pyrene [PMID 30157460]; bisphenol A [PMID 28628672, 29721103]; butanal [PMID 26079696]; cadmium atom [PMID 24376830]; caffeine [PMID 35688186]; cobalt dichloride [PMID 19376846, 24386269]; copper(II) sulfate [PMID 19549813]; coumestrol [PMID 19167446]; cyclosporin A [PMID 25562108]; dexamethasone [PMID 28628672]; dicrotophos [PMID 28302478]; dorsomorphin [PMID 27188386]; doxorubicin [PMID 29803840]; indometacin [PMID 28628672]; leflunomide [PMID 28988120]; methapyrilene [PMID 30157460]; methylarsonous acid [PMID 23487506]; methylmercury chloride [PMID 28001369]; nickel atom [PMID 24768652]; p-chloromercuribenzoic acid [PMID 26272509, 27188386].
RAB40B is affected by quercetin [PMID 21632981]; silicon dioxide [PMID 25895662]; temozolomide [PMID 31758290]; trichostatin A [PMID 24935251]; valproic acid [PMID 22083351, 23179753, 24383497, 24935251, 25979313, 26272509 and 2 more]; vorinostat [PMID 22083351].